hypothetical protein (PA4368)

Organism: Pseudomonas aeruginosa PAO1
Location: Cytoplasmic
General function: mitochondrion organization
Specific function: ubiquitin-protein transferase activity

Gene Ontology:
Function: ubiquitin-protein transferase activity
Process: mitochondrion organization